Alas1: innate immunity interactions
Curated in InnateDB. Organism: Mus musculus.

Egr1 interacts with Alas1 (transcriptional regulation; Alas1 dna). chromatin immunoprecipitation assay, hepatoma cell line, PMID 21044876
Nab1 interacts with Alas1 (transcriptional regulation; Alas1 dna). chromatin immunoprecipitation assay, hepatoma cell line, PMID 21044876
Nab2 interacts with Alas1 (physical association; Alas1 dna). chromatin immunoprecipitation assay, hepatoma cell line, PMID 21044876